RhaR regulon
Rhodobacterales bacterium HTCC2654, RegPrecise 3

Biological process: Rhamnose utilization
Effector: Rhamnose
Regulator family: DeoR
Regulator locus tag: RB2654_09464
Regulog: RhaR - Rhodobacterales
Regulator type: Transcription factor
Regulation mode: repressor
Size: 10 genes in 2 operons
Method: comparative genomics reconstruction; positions are relative to the first gene's start codon

Regulated operons:
Operon rhaR-rhaF-rhaG-rhaH-rhaJ-rhaM-rhaK
  Sites: TCAACCA-(3)-CCGATCA at -114 (score 4.8); CCGATCA-(3)-ACGATCA at -104 (score 6.1); ATGAAAA-(3)-TTGATTG at -63 (score 5.4)
  rhaR (RB2654_09464): Predicted transcriptional regulator for rhamnose utilization, DeoR familyprotein
  rhaF (RB2654_09459): L-rhamnose ABC transporter, periplasmic rhamnose-binding protein
  rhaG (RB2654_09454): L-rhamnose ABC transporter, duplicated ATP-binding component
  rhaH (RB2654_09449): L-rhamnose ABC transporter, permease component 1
  rhaJ (RB2654_09444): L-rhamnose ABC transporter, permease component 2
  rhaM (RB2654_09439): L-rhamnose mutarotase
  rhaK (RB2654_09434): putative rhamnulokinase
Operon rhaEW-lldD-rhaI
  Sites: ATGATCG-(3)-ATGATCG at -60 (score 6.9); ATGATCG-(3)-TTGGTTG at -50 (score 5.7)
  rhaEW (RB2654_09469): Rhamnulose-1-phosphate aldolase (EC 4.1.2.19) / Lactaldehyde dehydrogenase (EC 1.2.1.22)
  lldD (RB2654_09474): putative L-lactate dehydrogenase
  rhaI (RB2654_09479): L-rhamnose isomerase (EC 5.3.1.14)
